Reaction: NAD+ + H2O + Linoleyl aldehyde <-> NADH + H+ + Linoleate (SABIO-RK)

Homo sapiens: long-chain-aldehyde dehydrogenase (EC 1.2.1.48). Source: Human liver fatty aldehyde dehydrogenase: microsomal localization, purification, and biochemical characterization (PMID 9133646).
  - NAD+ + H2O + Linoleyl aldehyde => NADH + Linoleate; tissue liver; pH 9.8, 37 °C; Km(Linoleyl aldehyde) 6e-06 M, Vmax 0.0005833 mol s^-1 g^-1, concentration(NAD+) 0.0015 M, Vmax/Km(Linoleyl aldehyde) 96.67 l g^-1 s^-1, concentration(unknown compound) 0.005 mg/ml